Signaling Crosstalk: Integrating Nutrient Availability and Sex
Signaling Crosstalk: Integrating Nutrient Availability and Sex. Martin C. Schmidt. Sci Signal. ;6(291):pe28-pe28. PMC3932994, F1

The mating response pathway is initiated when the pheromone α factor binds to the GPCR Ste2 at the plasma membrane. Ligand binding stimulates the exchange of GDP for GTP by Gpa1 and the dissociation of Gpa1 from the Ste4-Ste18 dimer of the G protein. Ste4-Ste18 interacts with Ste20 to stimulate the MAPK signaling cascade, culminating in the activation of Fus3 and the mating response. During conditions of glucose abundance, the Ras and Gpa2 pathways activate PKA, which promotes the Glc7-Reg1–dependent dephosphorylation of Gpa1 to maintain an efficient mating response. However, when glucose concentrations are limiting, PKA and the Glc7-Reg1 phosphatase complex are inactivated. Thus, the kinase Sak1 phosphorylates both Snf1 (the AMPK homolog), to initiate metabolic adaptation, and the Gpa1 protein, to reduce mating efficiency. The exact consequences of Gpa1 phosphorylation on G protein signaling remain to be determined.

Text mining of the figure suggests these Homo sapiens genes: PRKACA, PRKACB, PRKACG, PRKAR1B, GPHA2, STK24, KRAS, PRKAR1A, PRKAR2A, HRAS, NRAS, PRKAR2B
